Organism: Homo sapiens

Regulation collected from pathway and interaction resources:
PRKCB (Protein kinase C beta type) acts on [this gene product] [PhosphoSite; PMID 21699843, 29452158, 32833978, 33373586]
PRKCA (Protein kinase C alpha type) inhibits [this gene product] [HPRD, NetworKIN, PhosphoPoint, PhosphoSite, SIGNOR, iPTMnet; PMID 1553557, 17570479]
AR (Androgen receptor) regulates transcription of [this gene product] [HTRIdb; PMID 20610535]
hsa-miR-1-3p targets the mRNA of [this gene product] [miRTarBase, miRecords; PMID 17443681]
Phosphorylation at Ser102 by PRKCA [HPRD, KEA, PhosphoSite, SIGNOR; PMID 1553557]; PRKCB [PhosphoSite]
Binding partners, no direction known: KCNQ1 [BioGRID, HINT, HPRD, Lit-BM-17, SPIKE; PMID 11101505, 19114714, 19521339, 11104781, 16914890]

Intercellular roles and location: intracellular, ion channel, plasma membrane, plasma membrane transmembrane, transmembrane, transmembrane predicted, transporter

Target: KCNE1
Identifier: P15382
Protein name: Potassium voltage-gated channel subfamily E member 1